hairy and enhancer of split 3
KEGG ortholog K09088
Symbol: HES3

Pathways:
Human papillomavirus infection (map05165)

Functional classification:
KEGG Orthology (KO) > Brite Hierarchies > Protein families: genetic information processing > Transcription factors
Transcription factors > Eukaryotic type > Basic helix-loop-helix (bHLH) > Hairy, Hairy/E(SPL)

Genes in model organisms:
Homo sapiens (human): HES3
Mus musculus (house mouse): Hes3
Rattus norvegicus (rat): Hes3
Danio rerio (zebrafish): hes3

References:
Sakagami T et al. Structure and chromosomal locus of the mouse gene encoding a cerebellar Purkinje cell-specific helix-loop-helix factor Hes-3. Biochem Biophys Res Commun 203:594-601 (1994) PMID:8074710
